Ortholog: 3-dehydroquinate synthase II
KEGG ortholog K11646
EC: 1.4.1.24

Reactions catalysed:
2-Amino-3,7-dideoxy-D-threo-hept-6-ulosonic acid + H2O + NAD+ <=> 3-Dehydroquinate + Ammonia + NADH + H+ (R08569)

Pathways:
Phenylalanine, tyrosine and tryptophan biosynthesis (map00400)
Metabolic pathways (map01100)
Biosynthesis of secondary metabolites (map01110)

Functional classification:
Enzymes > 1. Oxidoreductases > 1.4  Acting on the CH-NH2 group of donors > 1.4.1  With NAD+ or NADP+ as acceptor > 1.4.1.24  3-dehydroquinate synthase II

Cross-references:
COG: COG1465

References:
White RH. L-Aspartate semialdehyde and a 6-deoxy-5-ketohexose 1-phosphate are the precursors to the aromatic amino acids in Methanocaldococcus jannaschii. Biochemistry 43:7618-27 (2004) doi:10.1021/bi0495127
